oleate biosynthesis II (animals)

Organism: Homo sapiens
Source: HumanCyc (Pathway Commons 12) PWY-5996

oleate (oleic acid) is a monounsaturated fatty acid that makes up 55-80% of olive oil (although the free acid may consist only 0.5-2.5%) and 15-20% of grape seed oil and sea buckthorn oil. Oleate synthesis occurs within membrane-bound systems. The enzymes that produce oleate have been isolated from mammalian liver and found to be specific for stearoyl-coa. An NADH-dependent enzrxn-15266 system has been isolated from rat liver microsomes (PMID 4373719). The desaturase is a single polypeptide that contains one atom of non-heme iron, and utilizes molecular oxygen and electrons from a ferrocytochrome b5 to catalyze the insertion of a double bond into a spectrum of fatty acyl-CoA substrates in the range of 12-19 carbons, including palmitoyl-CoA and stearoyl-coa (PMID 4373719).
Evidence (PubMed): 4373719

Steps in order:

Reaction 1: 2 a ferrocytochrome b5 + stearoyl-CoA + oxygen + 2 H+ → 2 a ferricytochrome b5 + oleoyl-CoA + 2 H2O
Inputs: O2 + 2 H+ + 2 a ferrocytochrome b5 (FERROCYTOCHROME-B5) + stearoyl-CoA
Outputs: 2 a ferricytochrome b5 + 2 H2O + oleoyl-CoA
Location: cytosol
Catalysed by: fatty acid desaturase 2 (FADS2) [plasma membrane] | Fatty acid desaturase 6 (FADS6) | HSCD5 [membrane] | Acyl-CoA desaturase (SCD) [membrane] | FATTY ACID DESATURASE 1 (FADS1) [membrane] (EC 1.14.19.1)
Leads to: step 2

Reaction 2: oleoyl-CoA + H2O → oleate + coenzyme A + H+
Inputs: H2O + oleoyl-CoA
Outputs: oleate + coenzyme A + H+
Location: cytosol
Catalysed by: acyl-CoA thioesterase 4, proxisomal (ACOT4) [peroxisome] | acyl-CoA thioesterase 1, cytosolic (ACOT1) | ZAP128 (ACOT2) [mitochondrial matrix] (EC 3.1.2.-)
Evidence (PubMed): 16940157

Members (10): ACOT1, ACOT2, ACOT4, FADS1, FADS2, FADS6, FERROCYTOCHROME-B5, SCD, SCD5, a ferricytochrome b5